PI-4KBETA1, phosphatidylinositol 4-OH kinase beta1 (Arabidopsis thaliana)

Lipid-related gene in the LIPID MAPS Proteome Database (LMP010787). Gene ID 836528. UniProt Q9FMJ0.

Synonyms: MHJ24.5; MHJ24_5; phosphatidylinositol 4-OH kinase beta1; PHOSPHATIDYLINOSITOL 4-OH KINASE BETA1; PI-4KBETA1; PI4KBETA1
Alternate names: phosphatidylinositol 4-OH kinase beta1
EC Number: 2.7.1.67
Catalytic Activity: ATP + 1-phosphatidyl-1D-myo-inositol = ADP + 1-phosphatidyl-1D-myo-inositol 4-phosphate.
Disruption Phenotype: When associated with PI4KB2 disruption: aberrant root hair morphologies, and short and wavy pollen tubes. {ECO:0000269 PubMed:16567499, ECO:0000269 PubMed:19208902}.
Enzyme Regulation: Stimulated by phosphatidylinositol 4-phosphate (PtdIns4P). Slightly repressed by phosphatidyl-choline (PtdCho), wortmannin and adenosine. {ECO:0000269 PubMed:10026194, ECO:0000269 PubMed:12805633}.
Function: Acts on phosphatidylinositol (PtdIns) in the first committed step in the production of the second messenger inositol- 1,4,5-trisphosphate. Necessary for proper organization of the trans-Golgi network (TGN) and post-Golgi secretion in root hairs. Together with PI4KB2, required during polarized root hair expansion and pollen tube elongation. Functions redundantly with PI4KB2 upstream of the cold response phosphoinositide-dependent phospholipase C (PI-PLC) pathway. {ECO:0000269 PubMed:10026194, ECO:0000269 PubMed:16567499, ECO:0000269 PubMed:19208902, ECO:0000269 PubMed:20603382, ECO:0000269 PubMed:21134079, ECO:0000269 PubMed:22318862}.
Similarity: Belongs to the PI3/PI4-kinase family. Type III PI4K subfamily. {ECO:0000305}.
Similarity: Contains 1 PI3K/PI4K domain. {ECO:0000255 PROSITE- ProRule:PRU00269}.
Similarity: Contains 1 PIK helical domain. {ECO:0000255 PROSITE- ProRule:PRU00878}.
Subcellular Location: Cell membrane. Golgi apparatus, trans-Golgi network. Cytoplasmic vesicle membrane; Peripheral membrane protein; Cytoplasmic side. Note=Associated to tip-localized membranes in growing root hairs.
Subunit: Interacts with AHK2, CBL1 and RABA4D. {ECO:0000269 PubMed:16567499, ECO:0000269 PubMed:18642946, ECO:0000269 PubMed:19208902}.
Tissue Specificity: Expressed constitutively in leaves, roots, flowers, and stems. {ECO:0000269 PubMed:10026194}.
KEGG pathways: Inositol phosphate metabolism; Metabolic pathways; Phosphatidylinositol signaling system
Reactome pathways: Synthesis of PIPs at the Golgi membrane
GO function: 1-phosphatidylinositol 4-kinase activity (IDA); protein histidine kinase binding (IPI); Rab GTPase binding (IPI)
GO process: phosphatidylinositol biosynthetic process (IEA); phosphatidylinositol-mediated signaling (IEA); pollen tube growth (IGI); root hair cell tip growth (IGI)
GO component: cytoplasmic vesicle membrane (IDA); cytosol (IDA); Golgi apparatus (IEA); membrane (IDA); nucleus (IDA); plasma membrane (IDA); root hair tip (IDA)
Domains: Armadillo-type fold; Phosphatidylinositol 3-/4-kinase, catalytic domain; Phosphatidylinositol 3/4-kinase, conserved site; Phosphatidylinositol 4-kinase; Phosphatidylinositol Kinase; Phosphoinositide 3-kinase, accessory (PIK) domain; Protein kinase-like domain